MNXR181014: anthocyanidin reductase

Reaction: 2 NADH (MNXM10) + Pelargonidin (MNXM1369124) + 3 H(+) (MNXM1) = (-)-epiafzelechin (MNXM6488) + 2 NAD(+) (MNXM8)
Mass and charge balanced.
EC numbers: 1.3.1.77 (anthocyanidin reductase [(2R,3R)-flavan-3-ol-forming])

The same reaction in each source database:
- ModelSEED rxn35645 (anthocyanidin reductase; 1.3.1.77-RXN.c.metaexp.CPD-10413_NAD_NADH_PELARGONIDIN-CMPD; AtANR; MtANR; flavan-3-ol:NAD(P)+ oxidoreductase): 2 NAD + epi-Afzelechin = 2 NADH + 2 H+ + Pelargonidin
